L-isoleucine biosynthesis in Cupriavidus pinatubonensis (strain JMP 134 / LMG 1197) (Cupriavidus necator (strain JMP 134))

Class: Amino-acid biosynthesis

Sub-pathway: L-isoleucine from 2-oxobutanoate
Step 2 of 4: Ketol-acid reductoisomerase (NADP(+)), gene ilvC (Reut_A0949), UniProt Q473V5, EC 1.1.1.86
  (2R)-2,3-dihydroxy-3-methylbutanoate + NADP(+) = (2S)-2-acetolactate + NADPH + H(+) [RHEA:22068]
  (2R,3R)-2,3-dihydroxy-3-methylpentanoate + NADP(+) = (S)-2-ethyl-2-hydroxy-3-oxobutanoate + NADPH + H(+) [RHEA:13493]
  Cofactors: Mg(2+)
  Function: Involved in the biosynthesis of branched-chain amino acids (BCAA). Catalyzes an alkyl-migration followed by a ketol-acid reduction of (S)-2-acetolactate (S2AL) to yield (R)-2,3-dihydroxy-isovalerate. In the isomerase reaction, S2AL is rearranged via a Mg-dependent methyl migration to produce 3-hydroxy-3-methyl-2-ketobutyrate (HMKB). In the reductase reaction, this 2-ketoacid undergoes a metal-dependent reduction by NADPH to yield (R)-2,3-dihydroxy-isovalerate.
  Evidence for the pathway: by sequence model
Step 3 of 4: Dihydroxy-acid dehydratase 1, gene ilvD1 (Reut_A0639), UniProt Q475B2, EC 4.2.1.9
  (2R)-2,3-dihydroxy-3-methylbutanoate => 3-methyl-2-oxobutanoate + H2O [RHEA:24809]
  (2R,3R)-2,3-dihydroxy-3-methylpentanoate => (S)-3-methyl-2-oxopentanoate + H2O [RHEA:27694]
  Cofactors: [2Fe-2S] cluster, Mg(2+)
  Function: Functions in the biosynthesis of branched-chain amino acids. Catalyzes the dehydration of (2R,3R)-2,3-dihydroxy-3-methylpentanoate (2,3-dihydroxy-3-methylvalerate) into 2-oxo-3-methylpentanoate (2-oxo-3-methylvalerate) and of (2R)-2,3-dihydroxy-3-methylbutanoate (2,3-dihydroxyisovalerate) into 2-oxo-3-methylbutanoate (2-oxoisovalerate), the penultimate precursor to L-isoleucine and L-valine, respectively.
  Evidence for the pathway: by sequence model
Step 3 of 4: Dihydroxy-acid dehydratase 2, gene ilvD2 (Reut_A2432), UniProt Q46YI9, EC 4.2.1.9
  (2R)-2,3-dihydroxy-3-methylbutanoate => 3-methyl-2-oxobutanoate + H2O [RHEA:24809]
  (2R,3R)-2,3-dihydroxy-3-methylpentanoate => (S)-3-methyl-2-oxopentanoate + H2O [RHEA:27694]
  Cofactors: [2Fe-2S] cluster, Mg(2+)
  Function: Functions in the biosynthesis of branched-chain amino acids. Catalyzes the dehydration of (2R,3R)-2,3-dihydroxy-3-methylpentanoate (2,3-dihydroxy-3-methylvalerate) into 2-oxo-3-methylpentanoate (2-oxo-3-methylvalerate) and of (2R)-2,3-dihydroxy-3-methylbutanoate (2,3-dihydroxyisovalerate) into 2-oxo-3-methylbutanoate (2-oxoisovalerate), the penultimate precursor to L-isoleucine and L-valine, respectively.
  Evidence for the pathway: by sequence model
